Caption: Predicted flow of [1-13C]xylose tracer into the metabolic products of xylose fermentation either by the pentose-phosphate pathway or phosphoketolase pathway. Numbers represent the corresponding enzymes that catalyze the particular step as follows: 1, xylose isomerase; 2, xylulose kinase; 3, phosphoketolase (phosphoketolase produces glyceraldehyde-3-phosphate and acetyl phosphate that is converted to acetate and ATP by acetate kinase with ADP); 4, enzymes of glycolysis (glyceraldehyde-3-phosphate dehydrogenase, phosphoglycerokinase, enolase, pyruvate kinase, and lactate dehydrogenase); 5, enzymes of the pentose phosphate pathway (phosphopentose epimerase, phosphopentose isomerase, transketolase, and transaldolase); 6, same enzymes as step 4 with phosphofructokinase, aldolase, and triose phosphate isomerase; 7, lactate dehydrogenase.
Paper: Isolation and Characterization of Acid-Tolerant, Thermophilic Bacteria for Effective Fermentation of Biomass-Derived Sugars to Lactic Acid. Milind A. Patel, et al. Appl Environ Microbiol. 2006 May;72(5):3228-3235. PMC1472308, F3
Pathway figure: Predicted flow of [1-13C]xylose tracer into the metabolic products of xylose fermentation either by the pentose-phosphate pathway or phosphoketolase pathway
